PLXND1: pathway-derived functional interactions
Reactome functional interaction network. Organism: Homo sapiens.

PLXND1 is acted on by [expression control] CEBPB, GATA2, TAL1.
PLXND1 is functionally linked, without direction, to [same complex, shared input] RND2, SEMA3E, SEMA4A.